Curated chemical-gene interactions, Comparative Toxicogenomics Database (part 2 of 2)
Organism: Rattus norvegicus

- the compound promotes the reaction [Fluvastatin inhibits the reaction [bisphenol A results in increased expression of NLRP3 protein]] (PMID 35465754)
- [the compound co-treated with dapagliflozin] inhibits the reaction [Colistin results in increased activity of OGA protein] (PMID 33882723)
- the compound inhibits the reaction [Colistin results in increased activity of OGA protein] (PMID 33882723)
- [the compound co-treated with [Iron-Dextran Complex results in increased abundance of Iron]] results in increased expression of PCNA protein (PMID 32828744)
- the compound inhibits the reaction [[Iron-Dextran Complex results in increased abundance of Iron] which results in decreased phosphorylation of PIK3CA protein] (PMID 32828744)
- alogliptin promotes the reaction [the compound inhibits the reaction [[Diethylnitrosamine co-treated with Carbon Tetrachloride] results in decreased expression of PON1 protein]] (PMID 33840231)
- the compound inhibits the reaction [[Diethylnitrosamine co-treated with Carbon Tetrachloride] results in decreased expression of PON1 protein] (PMID 33840231)
- the compound promotes the reaction [alogliptin inhibits the reaction [[Diethylnitrosamine co-treated with Carbon Tetrachloride] results in decreased expression of PON1 protein]] (PMID 33840231)
- the compound inhibits the reaction [Dibutyl Phthalate results in decreased expression of PPARGC1A protein] (PMID 32525071)
- [alogliptin co-treated with the compound] inhibits the reaction [[Diethylnitrosamine co-treated with Carbon Tetrachloride] results in increased expression of RELA protein] (PMID 33840231)
- the compound inhibits the reaction [Colistin results in increased expression of RELA protein] (PMID 33882723)
- the compound inhibits the reaction [[Diethylnitrosamine co-treated with Carbon Tetrachloride] results in increased expression of RELA protein] (PMID 33840231)
- the compound promotes the reaction [dapagliflozin inhibits the reaction [Colistin results in increased expression of RELA protein]] (PMID 33882723)
- the compound inhibits the reaction [Diethylhexyl Phthalate results in decreased expression of SCARB1 mRNA] (PMID 36198370)
- the compound inhibits the reaction [Diethylhexyl Phthalate results in decreased expression of SCARB1 protein] (PMID 36198370)
- the compound inhibits the reaction [Dibutyl Phthalate results in decreased expression of SIRT1 protein] (PMID 32525071)
- the compound inhibits the reaction [Diethylhexyl Phthalate results in decreased expression of SIRT1 protein] (PMID 36198370)
- the compound inhibits the reaction [Cadmium Chloride results in decreased expression of SLC2A2 mRNA] (PMID 38284084)
- the compound inhibits the reaction [Dibutyl Phthalate results in decreased expression of SOD1 mRNA] (PMID 32525071)
- the compound inhibits the reaction [Dibutyl Phthalate results in decreased expression of SOD1 protein] (PMID 32525071)
- the compound inhibits the reaction [Dibutyl Phthalate results in decreased expression of SOD2 mRNA] (PMID 32525071)
- the compound inhibits the reaction [Diethylhexyl Phthalate results in decreased expression of SOD2 mRNA] (PMID 36198370)
- the compound inhibits the reaction [Dibutyl Phthalate results in decreased expression of SOX9 mRNA] (PMID 32525071)
- the compound inhibits the reaction [Colistin results in decreased expression of STAT3 protein] (PMID 33882723)
- the compound promotes the reaction [dapagliflozin inhibits the reaction [Colistin results in decreased expression of STAT3 protein]] (PMID 33882723)
- alogliptin promotes the reaction [the compound inhibits the reaction [[Diethylnitrosamine co-treated with Carbon Tetrachloride] results in increased expression of TGFB1 protein]] (PMID 33840231)
- Fluvastatin promotes the reaction [the compound inhibits the reaction [bisphenol A results in increased expression of TGFB1 protein]] (PMID 35465754)
- the compound inhibits the reaction [bisphenol A results in increased expression of TGFB1 protein] (PMID 35465754)
- the compound inhibits the reaction [Colistin results in increased expression of TGFB1 protein] (PMID 33882723)
- the compound inhibits the reaction [[Diethylnitrosamine co-treated with Carbon Tetrachloride] results in increased expression of TGFB1 protein] (PMID 33840231)
- the compound promotes the reaction [alogliptin inhibits the reaction [[Diethylnitrosamine co-treated with Carbon Tetrachloride] results in increased expression of TGFB1 protein]] (PMID 33840231)
- the compound promotes the reaction [dapagliflozin inhibits the reaction [Colistin results in increased expression of TGFB1 protein]] (PMID 33882723)
- the compound promotes the reaction [Fluvastatin inhibits the reaction [bisphenol A results in increased expression of TGFB1 protein]] (PMID 35465754)
- the compound inhibits the reaction [Rotenone results in decreased activity of TH protein] (PMID 35187747)
- alogliptin promotes the reaction [the compound inhibits the reaction [[Diethylnitrosamine co-treated with Carbon Tetrachloride] results in increased expression of TLR4 protein]] (PMID 33840231)
- the compound inhibits the reaction [Colistin results in increased expression of TLR4 protein] (PMID 33882723)
- the compound inhibits the reaction [[Diethylnitrosamine co-treated with Carbon Tetrachloride] results in increased expression of TLR4 protein] (PMID 33840231)
- the compound promotes the reaction [alogliptin inhibits the reaction [[Diethylnitrosamine co-treated with Carbon Tetrachloride] results in increased expression of TLR4 protein]] (PMID 33840231)
- the compound promotes the reaction [dapagliflozin inhibits the reaction [Colistin results in increased expression of TLR4 protein]] (PMID 33882723)
- the compound inhibits the reaction [Cadmium Chloride results in increased secretion of TNF protein] (PMID 38284084)
- the compound inhibits the reaction [Colistin results in increased expression of TNF protein] (PMID 33882723)
- the compound inhibits the reaction [[Iron-Dextran Complex results in increased abundance of Iron] which results in increased expression of TNF protein] (PMID 32828744)
- the compound promotes the reaction [dapagliflozin inhibits the reaction [Colistin results in increased expression of TNF protein]] (PMID 33882723)
- the compound analog inhibits the reaction [Dietary Fats results in decreased expression of UCP1 mRNA] (PMID 30372826)
- the compound inhibits the reaction [Rotenone results in increased activity of XDH protein] (PMID 35187747)

Effects on cell and tissue processes:
- the compound inhibits the reaction [Cadmium Chloride results in increased amylase secretion], in Blood, Serum (PMID 38284084)
- the compound inhibits the reaction [[Rotenone affects calcium ion homeostasis] which results in increased abundance of Calcium], in Plasma (PMID 35187747)
- the compound inhibits the reaction [Cadmium Chloride results in decreased catalase activity], in Liver (PMID 38284084)
- the compound affects cell aggregation, in Fetus, Leydig Cells (PMID 36198370)
- [the compound co-treated with Diethylhexyl Phthalate] affects cell aggregation, in Fetus, Leydig Cells (PMID 36198370)
- the compound inhibits the reaction [Dibutyl Phthalate results in increased cell aggregation], in Fetus, Leydig Cells (PMID 32525071)
- [the compound co-treated with Copper Sulfate] inhibits the reaction [Asbestos, Serpentine results in increased cell death], in Peritoneum, Macrophages (PMID 11361008)
- [the compound co-treated with ferrous sulfate] inhibits the reaction [Asbestos, Serpentine results in increased cell death], in Peritoneum, Macrophages (PMID 11361008)
- [the compound co-treated with dapagliflozin] inhibits the reaction [[Colistin affects creatinine metabolic process] which results in increased abundance of Creatinine], in Serum (PMID 33882723)
- the compound inhibits the reaction [[Colistin affects creatinine metabolic process] which results in increased abundance of Creatinine], in Serum (PMID 33882723)
- the compound inhibits the reaction [[Rotenone results in increased detection of oxidative stress] which results in increased abundance of Malondialdehyde], in Corpus Striatum (PMID 35187747)
- the compound inhibits the reaction [[Rotenone results in increased detection of oxidative stress] which results in increased abundance of Nitrites], in Corpus Striatum (PMID 35187747)
- the compound inhibits the reaction [[Rotenone results in increased detection of oxidative stress] which results in increased protein oxidation], in Corpus Striatum (PMID 35187747)
- [the compound co-treated with dapagliflozin] inhibits the reaction [Colistin results in increased D-glutamyltransferase activity], in Urine (PMID 33882723)
- the compound inhibits the reaction [Colistin results in increased D-glutamyltransferase activity], in Urine (PMID 33882723)
- the compound inhibits the reaction [[Rotenone affects dopamine metabolic process] which results in decreased abundance of Dopamine], in Corpus Striatum (PMID 35187747)
- the compound inhibits the reaction [Dibutyl Phthalate affects germ cell development], in Fetus, Testis (PMID 32525071)
- the compound inhibits the reaction [Cadmium Chloride results in increased glucose-6-phosphatase activity], in Blood, Serum (PMID 38284084)
- the compound inhibits the reaction [Cadmium Chloride results in decreased glucose-6-phosphate dehydrogenase activity], in Blood, Serum (PMID 38284084)
- the compound inhibits the reaction [Cadmium Chloride affects glucose homeostasis], in Blood, Serum (PMID 38284084)
- the compound inhibits the reaction [[Acetic Acid affects glutathione metabolic process] which results in decreased abundance of Glutathione], in Stomach (PMID 33741339)
- the compound inhibits the reaction [[Rotenone affects glutathione metabolic process] which results in decreased abundance of Glutathione], in Corpus Striatum (PMID 35187747)
- the compound inhibits the reaction [Cadmium Chloride results in decreased glutathione peroxidase activity], in Liver (PMID 38284084)
- the compound inhibits the reaction [Rotenone results in decreased glutathione peroxidase activity], in Corpus Striatum (PMID 35187747)
- the compound inhibits the reaction [Cadmium Chloride results in increased hexokinase activity], in Blood, Serum (PMID 38284084)
- the compound inhibits the reaction [Rotenone results in increased lactate dehydrogenase activity], in Corpus Striatum (PMID 35187747)
- the compound inhibits the reaction [[Iron-Dextran Complex results in increased abundance of Iron] which results in increased L-aspartate:2-oxoglutarate aminotransferase activity], in Serum (PMID 32828744)
- the compound inhibits the reaction [Colistin results in increased leukocyte migration involved in inflammatory response], in Kidney (PMID 33882723)
- the compound promotes the reaction [dapagliflozin inhibits the reaction [Colistin results in increased leukocyte migration involved in inflammatory response]], in Kidney (PMID 33882723)
- the compound inhibits the reaction [[Dibutyl Phthalate affects lipid catabolic process] which results in increased abundance of Malondialdehyde], in Fetus, Testis (PMID 32525071)
- the compound inhibits the reaction [[[Iron-Dextran Complex results in increased abundance of Iron] which affects lipid catabolic process] which results in increased abundance of Malondialdehyde], in Liver (PMID 32828744)
- alogliptin promotes the reaction [the compound inhibits the reaction [[[Diethylnitrosamine co-treated with Carbon Tetrachloride] results in increased lipid oxidation] which results in increased abundance of Malondialdehyde]], in Liver (PMID 33840231)
- the compound analog inhibits the reaction [Dietary Fats results in increased lipid oxidation], in Serum (PMID 30372826)
- the compound analog inhibits the reaction [[Dietary Fats results in increased lipid oxidation] which results in increased abundance of Thiobarbituric Acid Reactive Substances], in Serum (PMID 30372826)
- the compound inhibits the reaction [[Colistin results in increased lipid oxidation] which results in increased abundance of Malondialdehyde], in Kidney (PMID 33882723)
- the compound inhibits the reaction [[Diethylhexyl Phthalate affects lipid oxidation] which results in increased abundance of Malondialdehyde], in Testis (PMID 36198370)
- the compound inhibits the reaction [[[Diethylnitrosamine co-treated with Carbon Tetrachloride] results in increased lipid oxidation] which results in increased abundance of Malondialdehyde], in Liver (PMID 33840231)
- the compound inhibits the reaction [[NADP co-treated with adenosine diphosphate-ferric chelate] results in increased lipid oxidation], in Microsomes, Liver (PMID 12738181)
- the compound inhibits the reaction [[[NADP co-treated with adenosine diphosphate-ferric chelate] results in increased lipid oxidation] which results in increased abundance of Thiobarbituric Acid Reactive Substances], in Microsomes, Liver (PMID 12738181)
- the compound promotes the reaction [alogliptin inhibits the reaction [[[Diethylnitrosamine co-treated with Carbon Tetrachloride] results in increased lipid oxidation] which results in increased abundance of Malondialdehyde]], in Liver (PMID 33840231)
- the compound promotes the reaction [dapagliflozin inhibits the reaction [[Colistin results in increased lipid oxidation] which results in increased abundance of Malondialdehyde]], in Kidney (PMID 33882723)
- the compound inhibits the reaction [[Iron-Dextran Complex results in increased abundance of Iron] which results in increased lymphocyte migration], in Liver (PMID 32828744)
- the compound inhibits the reaction [Rotenone results in increased monoamine oxidase activity], in Corpus Striatum (PMID 35187747)
- the compound inhibits the reaction [Rotenone results in decreased NADH dehydrogenase (ubiquinone) activity], in Corpus Striatum (PMID 35187747)
- [the compound co-treated with dapagliflozin] inhibits the reaction [Colistin results in increased necrotic cell death], in Kidney Tubules (PMID 33882723)
- the compound inhibits the reaction [Colistin results in increased necrotic cell death], in Kidney Tubules (PMID 33882723)
- the compound inhibits the reaction [[Iron-Dextran Complex results in increased abundance of Iron] which results in increased necrotic cell death], in Liver (PMID 32828744)
- the compound inhibits the reaction [Cadmium Chloride results in increased negative regulation of carbohydrate metabolic process], in Blood, Serum (PMID 38284084)
- the compound inhibits the reaction [Cadmium Chloride results in increased negative regulation of low-density lipoprotein particle clearance], in Blood, Serum (PMID 38284084)
- the compound affects negative regulation of release of cytochrome c from mitochondria, in Myoblasts, Cardiac, Cell Line (PMID 24269735)
- the compound affects negative regulation of response to oxidative stress, in Myoblasts, Cardiac, Cell Line (PMID 24269735)
- the compound analog inhibits the reaction [Dietary Fats results in increased negative regulation of superoxide dismutase activity], in Erythrocytes (PMID 30372826)
- the compound inhibits the reaction [Cadmium Chloride results in decreased phosphofructokinase activity], in Blood, Serum (PMID 38284084)
- the compound inhibits the reaction [Glucose affects positive regulation of apoptotic process], in Myoblasts, Cardiac, Cell Line (PMID 24269735)
- the compound inhibits the reaction [Cadmium Chloride results in increased positive regulation of gluconeogenesis], in Blood, Serum (PMID 38284084)
- the compound inhibits the reaction [Cadmium Chloride results in increased positive regulation of high-density lipoprotein particle clearance], in Blood, Serum (PMID 38284084)
- the compound inhibits the reaction [Cadmium Chloride results in increased positive regulation of insulin secretion], in Blood, Serum (PMID 38284084)
- the compound inhibits the reaction [[Iron-Dextran Complex results in increased abundance of Iron] which results in increased protein oxidation], in Liver (PMID 32828744)
- the compound inhibits the reaction [Rotenone results in increased protein oxidation], in Corpus Striatum (PMID 35187747)
- the compound inhibits the reaction [Rotenone results in decreased P-type sodium:potassium-exchanging transporter activity], in Corpus Striatum (PMID 35187747)
- the compound inhibits the reaction [Dibutyl Phthalate affects regulation of cell size], in Fetus, Leydig Cells (PMID 32525071)
- the compound inhibits the reaction [Diethylhexyl Phthalate affects regulation of cell size], in Fetus, Leydig Cells (PMID 36198370)
- the compound affects regulation of intrinsic apoptotic signaling pathway, in Myoblasts, Cardiac, Cell Line (PMID 24269735)
- the compound affects regulation of mitochondrial membrane potential, in Myoblasts, Cardiac, Cell Line (PMID 24269735)
- Fluvastatin promotes the reaction [the compound inhibits the reaction [bisphenol A results in decreased sperm motility]], in Spermatozoa (PMID 35465754)
- the compound inhibits the reaction [bisphenol A results in decreased sperm motility], in Spermatozoa (PMID 35465754)
- the compound promotes the reaction [Fluvastatin inhibits the reaction [bisphenol A results in decreased sperm motility]], in Spermatozoa (PMID 35465754)
- the compound inhibits the reaction [Acetic Acid results in decreased superoxide dismutase activity], in Stomach (PMID 33741339)
- the compound inhibits the reaction [Cadmium Chloride results in decreased superoxide dismutase activity], in Liver (PMID 38284084)
- the compound inhibits the reaction [Rotenone results in decreased superoxide dismutase activity], in Corpus Striatum (PMID 35187747)
- Fluvastatin promotes the reaction [the compound inhibits the reaction [[bisphenol A affects testosterone biosynthetic process] which results in decreased abundance of Testosterone]], in Serum (PMID 35465754)
- the compound inhibits the reaction [[bisphenol A affects testosterone biosynthetic process] which results in decreased abundance of Testosterone], in Serum (PMID 35465754)
- the compound inhibits the reaction [[Dibutyl Phthalate affects testosterone biosynthetic process] which results in decreased abundance of Testosterone], in Fetus, Serum (PMID 32525071)
- the compound inhibits the reaction [[Diethylhexyl Phthalate affects testosterone biosynthetic process] which results in decreased abundance of Testosterone], in Serum (PMID 36198370)
- the compound promotes the reaction [Fluvastatin inhibits the reaction [[bisphenol A affects testosterone biosynthetic process] which results in decreased abundance of Testosterone]], in Serum (PMID 35465754)
- [the compound co-treated with dapagliflozin] inhibits the reaction [[Colistin affects urea metabolic process] which results in increased abundance of Urea], in Blood (PMID 33882723)
- the compound inhibits the reaction [[Colistin affects urea metabolic process] which results in increased abundance of Urea], in Blood (PMID 33882723)

Compound: taxifolin (MeSH C003377)
